YNCM0022C (SGD:S000006775)
GO-CAM causal activity model. Organism: Saccharomyces cerevisiae S288C.

Annotated activities:
- YNCM0022C acts in translational elongation [PMID 9023104]
- YNCM0022C has triplet codon-amino acid adaptor activity [PMID 9023104]
Other statements:
- YNCM0022C (located in cytosol) [PMID 9023104]